Organism: Homo sapiens

Ligands in cell-cell communication lists:
1. [this receptor] (Cyclic nucleotide-gated channel beta-1): listed by Cellinker (via LIANA)

Receptor: CNGA1+CNGB1